# Protoviolaceinic acid
KEGG compound C21134
Also called: Protoviolaceinate

## Properties
* Formula: C21H15N3O3
* Exact mass: 357.1113
* Mol weight: 357.36

## Reactions
* Protodeoxyviolaceinic acid + NADPH + Oxygen + H+ <=> Protoviolaceinic acid + NADP+ + H2O (R11134, EC 1.14.13.217)
* Protoviolaceinic acid + Oxygen + NADPH + H+ <=> Violaceinic acid + NADP+ + H2O (R11135, EC 1.14.13.224)
* Protodeoxyviolaceinic acid + NADH + H+ + Oxygen <=> Protoviolaceinic acid + NAD+ + H2O (R11158, EC 1.14.13.217)
* Protoviolaceinic acid + Oxygen + NADH + H+ <=> Violaceinic acid + NAD+ + H2O (R11373, EC 1.14.13.224)

## Pathways
* Staurosporine biosynthesis (map00404)
* Metabolic pathways (map01100)
* Biosynthesis of secondary metabolites (map01110)

## Modules
* Violacein biosynthesis, tryptophan => violacein (M00808)

## Cross-references
* PubChem: 313046614
